MIR6775 (Homo sapiens): relations recorded in Comparative Toxicogenomics Database

MIR6775 is affected by 2,3,7,8-tetrachlorodibenzodioxine [PMID 26238291]; toluene [PMID 28245982].